Complex: High-throughput cluster 202
Organism: Saccharomyces cerevisiae S288C
Source: YHTP2008, clusters from affinity purification and mass spectrometry

Subunits:
FIG4
VAC14

Related known complex: Fig4p-Vac14p complex